Curated chemical-gene interactions, Comparative Toxicogenomics Database
Organism: Mus musculus

Effects on cell and tissue processes:
- the compound results in increased positive regulation of cell death, in Skin, Cell Line, Tumor (PMID 25452174)
- the compound results in increased positive regulation of cell death, in Tumor Cells, Cultured (PMID 25452174)

Compound: caseargrewiin F (MeSH C546626)
